Kinetic measurements of one enzymatic reaction
Alopecurus myosuroides: acetyl-CoA carboxylase (EC 6.4.1.2). Source: Graminicide insensitivity correlates with herbicide-binding co-operativity on acetyl-CoA carboxylase isoforms (PMID 12859251).
  - forward direction; rate law Michaelis-Menten; pH 8, 30 °C; concentration(ATP) 0.002 M, Vmax 0.002582 mol s^-1 g^-1, concentration(Acetyl-CoA) 0 to 0.001 M, Km(Acetyl-CoA) 0.00014 ± 1e-05 M, concentration(Hydrogencarbonate) 0.02 M
  - forward direction; rate law Michaelis-Menten; pH 8, 30 °C; Km(Acetyl-CoA) 1e-05 M, concentration(Hydrogencarbonate) 0.02 M, concentration(ATP) 0.002 M, concentration(Acetyl-CoA) 0 to 0.001 M, Vmax 0.0006883 mol s^-1 g^-1
  - forward direction; rate law Michaelis-Menten; pH 8, 30 °C; concentration(ATP) 0.002 M, Vmax 0.0008733 mol s^-1 g^-1, Km(Acetyl-CoA) 0.00016 ± 2e-05 M, concentration(Hydrogencarbonate) 0.02 M, concentration(Acetyl-CoA) 0 to 0.001 M
  - forward direction; rate law Michaelis-Menten; pH 8, 30 °C; Km(Acetyl-CoA) 0.00011 ± 1e-05 M, concentration(ATP) 0.002 M, Vmax 5.833e-05 mol s^-1 g^-1, concentration(Acetyl-CoA) 0 to 0.001 M, concentration(Hydrogencarbonate) 0.02 M
  - forward direction; rate law Michaelis-Menten; pH 8, 30 °C; concentration(Hydrogencarbonate) 0.02 M, Vmax 0.002582 mol s^-1 g^-1, Km(ATP) 8e-05 ± 1e-05 M, concentration(Acetyl-CoA) 0.001 M, concentration(ATP) 0 to 0.002 M
  - forward direction; rate law Michaelis-Menten; pH 8, 30 °C; concentration(Acetyl-CoA) 0.001 M, Vmax 0.0006883 mol s^-1 g^-1, Km(ATP) 0.00018 ± 1e-05 M, concentration(ATP) 0 to 0.002 M, concentration(Hydrogencarbonate) 0.02 M
  - forward direction; rate law Michaelis-Menten; pH 8, 30 °C; Km(ATP) 0.00047 ± 6e-05 M, concentration(Hydrogencarbonate) 0.02 M, Vmax 0.0008733 mol s^-1 g^-1, concentration(ATP) 0 to 0.002 M, concentration(Acetyl-CoA) 0.001 M
  - forward direction; rate law Michaelis-Menten; pH 8, 30 °C; concentration(Hydrogencarbonate) 0.02 M, concentration(Acetyl-CoA) 0.001 M, Km(ATP) 0.0005 ± 6e-05 M, concentration(ATP) 0 to 0.002 M, Vmax 5.833e-05 mol s^-1 g^-1
  - forward direction; rate law Michaelis-Menten; pH 8, 30 °C; Vmax 0.002582 mol s^-1 g^-1, concentration(ATP) 0.002 M, concentration(Acetyl-CoA) 0.001 M, concentration(Hydrogencarbonate) 0 to 0.02 M, Km(Hydrogencarbonate) 0.00138 ± 0.0001 M
  - forward direction; rate law Michaelis-Menten; pH 8, 30 °C; concentration(ATP) 0.002 M, Km(Hydrogencarbonate) 0.00175 ± 0.00024 M, Vmax 0.0006883 mol s^-1 g^-1, concentration(Hydrogencarbonate) 0 to 0.02 M, concentration(Acetyl-CoA) 0.001 M
  - forward direction; rate law Michaelis-Menten; pH 8, 30 °C; concentration(Hydrogencarbonate) 0 to 0.02 M, concentration(Acetyl-CoA) 0.001 M, Vmax 0.0008733 mol s^-1 g^-1, Km(Hydrogencarbonate) 0.00164 ± 0.00016 M, concentration(ATP) 0.002 M
  - forward direction; rate law Michaelis-Menten; pH 8, 30 °C; concentration(ATP) 0.002 M, concentration(Hydrogencarbonate) 0 to 0.02 M, concentration(Acetyl-CoA) 0.001 M, Km(Hydrogencarbonate) 0.00125 ± 6e-05 M, Vmax 5.833e-05 mol s^-1 g^-1
  - forward direction; inhibited by Quizalofop; rate law Hill Cooperativity; pH 8, 30 °C; concentration(ATP) 0.002 M, Hill coefficient(Quizalofop) 1.33, concentration(Hydrogencarbonate) 0.02 M, Ki(Quizalofop) 5.266e-05 ± 1.58e-06 M, concentration(Acetyl-CoA) 0.001 M, Vmax 0.0008733 mol s^-1 g^-1, concentration(Quizalofop) 1e-06 to 0.001 M
  - forward direction; inhibited by Quizalofop; rate law Hill Cooperativity; pH 8, 30 °C; concentration(Quizalofop) 1e-07 to 0.001 M, concentration(Acetyl-CoA) 0.001 M, concentration(Hydrogencarbonate) 0.02 M, Vmax 5.833e-05 mol s^-1 g^-1, Hill coefficient(Quizalofop) 1.81, Ki(Quizalofop) 7.42e-06 ± 2.7e-07 M, concentration(ATP) 0.002 M
  - forward direction; inhibited by Quizalofop; rate law Hyperbolic inhibition; pH 8, 30 °C; Ki(Quizalofop) 4.76e-05 ± 2.52e-06 M, Vmax 0.0008733 mol s^-1 g^-1, concentration(Acetyl-CoA) 0.001 M, concentration(Quizalofop) 1e-06 to 0.0001 M, concentration(Hydrogencarbonate) 0.02 M, concentration(ATP) 0.002 M
  - forward direction; inhibited by Quizalofop; rate law Hyperbolic inhibition; pH 8, 30 °C; Ki(Quizalofop) 5.38e-06 ± 5.1e-07 M, concentration(ATP) 0.002 M, Vmax 5.833e-05 mol s^-1 g^-1, concentration(Quizalofop) 1e-07 to 0.001 M, concentration(Acetyl-CoA) 0.001 M, concentration(Hydrogencarbonate) 0.02 M
  - forward direction; inhibited by Quizalofop; rate law Hill Cooperativity; pH 8, 30 °C; concentration(Hydrogencarbonate) 0.02 M, concentration(Acetyl-CoA) 0.001 M, concentration(ATP) 0.002 M, Vmax 0.002582 mol s^-1 g^-1, Ki(Quizalofop) 2e-07 ± 1e-08 M, concentration(Quizalofop) 1e-09 to 1e-05 M, Hill coefficient(Quizalofop) 0.92
  - forward direction; inhibited by Quizalofop; rate law Hill Cooperativity; pH 8, 30 °C; concentration(Hydrogencarbonate) 0.02 M, concentration(Quizalofop) 1e-09 to 0.0001 M, Vmax 0.0006883 mol s^-1 g^-1, concentration(ATP) 0.002 M, concentration(Acetyl-CoA) 0.001 M, Hill coefficient(Quizalofop) 0.44, Ki(Quizalofop) 7.6e-07 ± 1.7e-07 M
  - forward direction; inhibited by Quizalofop; rate law Hyperbolic inhibition; pH 8, 30 °C; concentration(Quizalofop) 1e-09 to 1e-05 M, concentration(Acetyl-CoA) 0.001 M, concentration(Hydrogencarbonate) 0.02 M, Ki(Quizalofop) 2.1e-07 ± 1e-08 M, Vmax 0.002582 mol s^-1 g^-1, concentration(ATP) 0.002 M
  - forward direction; inhibited by Quizalofop; rate law Hyperbolic inhibition; pH 8, 30 °C; Ki(Quizalofop) 1.14e-06 ± 2.4e-07 M, concentration(ATP) 0.002 M, concentration(Acetyl-CoA) 0.001 M, Vmax 0.0006883 mol s^-1 g^-1, concentration(Quizalofop) 1e-09 to 0.0001 M, concentration(Hydrogencarbonate) 0.02 M
  - forward direction; inhibited by Fluazifop; rate law Hill Cooperativity; pH 8, 30 °C; Ki(Fluazifop) 0.00254 M, concentration(ATP) 0.002 M, Hill coefficient(Fluazifop) 1.23, concentration(Acetyl-CoA) 0.001 M, Vmax 0.0008733 mol s^-1 g^-1, concentration(Hydrogencarbonate) 0.02 M
  - forward direction; inhibited by Fluazifop; rate law Hill Cooperativity; pH 8, 30 °C; Hill coefficient(Fluazifop) 1.49, concentration(Acetyl-CoA) 0.001 M, concentration(ATP) 0.002 M, Ki(Fluazifop) 0.00298 M, concentration(Hydrogencarbonate) 0.02 M, Vmax 5.833e-05 mol s^-1 g^-1
Elaeis guineensis: acetyl-CoA carboxylase (EC 6.4.1.2). Source: The use of acetyl-CoA carboxylase activity and changes in wall composition as measures of embryogenesis in tissue cultures of oil palm (Elaeis guineensis) (PMID 6130759).
  - forward direction; tissue callus
Escherichia coli: acetyl-CoA carboxylase (EC 6.4.1.2), accA (P0ABD5), accD (P0A9Q5), accB (P0ABD8), accC (P24182), accD (P0A9Q5). Source: Identification and characterization of the first class of potent bacterial acetyl-CoA carboxylase inhibitors with antibacterial activity (PMID 15066985).
  - forward direction; inhibited by Moiramide B; IC50(Moiramide B) 1.9e-08 M, concentration(Moiramide B) 1e-10 to 1e-07 M, concentration(ATP) 0.001 M, concentration(Acetyl-CoA) 0.0003 M, concentration(Hydrogencarbonate) 0.005 M
Festuca rubra: acetyl-CoA carboxylase (EC 6.4.1.2). Source: Graminicide insensitivity correlates with herbicide-binding co-operativity on acetyl-CoA carboxylase isoforms (PMID 12859251).
  - forward direction; rate law Michaelis-Menten; pH 8, 30 °C; concentration(ATP) 0.002 M, Vmax 0.00307 mol s^-1 g^-1, Km(Acetyl-CoA) 0.0002 ± 2e-05 M, concentration(Acetyl-CoA) 0 to 0.001 M, concentration(Hydrogencarbonate) 0.02 M
  - forward direction; rate law Michaelis-Menten; pH 8, 30 °C; concentration(Hydrogencarbonate) 0.02 M, Km(Acetyl-CoA) 0.00011 ± 1e-05 M, concentration(ATP) 0.002 M, concentration(Acetyl-CoA) 0 to 0.001 M, Vmax 0.000415 mol s^-1 g^-1
  - forward direction; rate law Michaelis-Menten; pH 8, 30 °C; concentration(Acetyl-CoA) 0.001 M, concentration(Hydrogencarbonate) 0.02 M, Vmax 0.00307 mol s^-1 g^-1, Km(ATP) 0.00015 ± 1e-05 M, concentration(ATP) 0 to 0.002 M
  - forward direction; rate law Michaelis-Menten; pH 8, 30 °C; concentration(ATP) 0 to 0.002 M, Km(ATP) 0.00012 M, Vmax 0.000415 mol s^-1 g^-1, concentration(Hydrogencarbonate) 0.02 M, concentration(Acetyl-CoA) 0.001 M
  - forward direction; rate law Michaelis-Menten; pH 8, 30 °C; concentration(Hydrogencarbonate) 0 to 0.02 M, concentration(Acetyl-CoA) 0.001 M, Km(Hydrogencarbonate) 0.00115 ± 0.0001 M, Vmax 0.00307 mol s^-1 g^-1, concentration(ATP) 0.002 M
  - forward direction; rate law Michaelis-Menten; pH 8, 30 °C; concentration(Hydrogencarbonate) 0 to 0.02 M, concentration(Acetyl-CoA) 0.001 M, concentration(ATP) 0.002 M, Vmax 0.000415 mol s^-1 g^-1, Km(Hydrogencarbonate) 0.00138 ± 9e-05 M
  - forward direction; inhibited by Quizalofop; rate law Hill Cooperativity; pH 8, 30 °C; concentration(Acetyl-CoA) 0.001 M, concentration(Hydrogencarbonate) 0.02 M, Vmax 0.00307 mol s^-1 g^-1, Ki(Quizalofop) 2.53e-05 M, Hill coefficient(Quizalofop) 1.33, concentration(ATP) 0.002 M
  - forward direction; inhibited by Quizalofop; rate law Hill Cooperativity; pH 8, 30 °C; concentration(ATP) 0.002 M, concentration(Hydrogencarbonate) 0.02 M, Ki(Quizalofop) 1.86e-05 M, concentration(Acetyl-CoA) 0.001 M, Hill coefficient(Quizalofop) 1.21, Vmax 0.000415 mol s^-1 g^-1
Gallus gallus: acetyl-CoA carboxylase (EC 6.4.1.2), ACAC (P11029). Source: Acetyl coenzyme A carboxylase. Rapid purification of the chick liver enzyme and steady state kinetic analysis of the carboxylase-catalyzed reaction (PMID 6119314).
  - forward direction; tissue liver; activated by Citrate
  - forward direction; tissue liver; activated by Citrate; rate law Sequential ordered Ter Ter; pH 7.5, 37 °C; concentration(Hydrogencarbonate) 0.0002 to 0.02 M, Km(ATP) 7.8e-05 M, kcat 36.8 s^-1, unknown 9e-12 M^3, concentration(Acetyl-CoA) 4e-06 to 5e-05 M, concentration(unknown compound) 1.4e-08 to 1.75e-08 M, unknown 1.3e-08 M^2, unknown 4.4e-08 M^2, concentration(ATP) 1e-05 to 0.0004 M, Km(Hydrogencarbonate) 0.0007 M, Km(Acetyl-CoA) 7.3e-06 M, concentration(Citrate) 0.01 M
Homo sapiens: acetyl-CoA carboxylase (EC 6.4.1.2), ACACB (O00763). Source: Expression, purification, and characterization of human and rat acetyl coenzyme A carboxylase (ACC) isozymes (PMID 16854592).
  - forward direction; rate law Michaelis-Menten; recombinant; 37 °C; concentration(Hydrogencarbonate) 0.005 M, kcat 11.8 ± 3.8 s^-1, concentration(Acetyl-CoA) 0.0004 M, concentration(ATP) 3e-05 to 0.001 M, concentration(unknown compound) 2e-08 to 4e-08 M, Km(ATP) 0.00012 ± 1.5e-05 M
  - forward direction; rate law Michaelis-Menten; recombinant; 37 °C; concentration(unknown compound) 2e-08 to 4e-08 M, concentration(Hydrogencarbonate) 0.005 M, Km(Acetyl-CoA) 5.8e-05 ± 1.7e-05 M, kcat 11.8 ± 3.8 s^-1, concentration(Acetyl-CoA) 1.25e-05 to 0.0003 M, concentration(ATP) 0.004 M
  - forward direction; rate law Michaelis-Menten; recombinant; 37 °C; concentration(Acetyl-CoA) 0.0004 M, concentration(ATP) 0.004 M, Km(Hydrogencarbonate) 0.003 ± 0.0008 M, kcat 11.8 ± 3.8 s^-1, concentration(unknown compound) 2e-08 to 4e-08 M, concentration(Hydrogencarbonate) 0 to 0.005 M
  - forward direction; rate law Competitive product inhibition; recombinant; 37 °C; concentration(Hydrogencarbonate) 0.005 M, Ki(Malonyl-CoA) 9e-06 M, concentration(ATP) 0.004 M, concentration(Acetyl-CoA) 1.25e-05 to 0.0003 M, concentration(unknown compound) 2e-08 to 4e-08 M
  - forward direction; inhibited by Palmitoyl-CoA; rate law Inhibition; recombinant; 37 °C; concentration(Hydrogencarbonate) 0.005 M, concentration(Acetyl-CoA) 1.25e-05 to 0.0003 M, concentration(unknown compound) 2e-08 to 4e-08 M, Ki(Palmitoyl-CoA) 8e-07 M, concentration(ATP) 0.004 M
Homo sapiens: acetyl-CoA carboxylase (EC 6.4.1.2), ACACA (Q13085). Source: Expression, purification, and characterization of human and rat acetyl coenzyme A carboxylase (ACC) isozymes (PMID 16854592).
  - forward direction; rate law Michaelis-Menten; recombinant; 37 °C; concentration(unknown compound) 2e-08 to 4e-08 M, kcat 10.1 ± 1.2 s^-1, concentration(ATP) 3e-05 to 0.001 M, Km(ATP) 0.000161 ± 3.1e-05 M, concentration(Acetyl-CoA) 0.0004 M, concentration(Hydrogencarbonate) 0.005 M
  - forward direction; rate law Michaelis-Menten; recombinant; 37 °C; concentration(ATP) 0.004 M, kcat 10.1 ± 1.2 s^-1, concentration(unknown compound) 2e-08 to 4e-08 M, Km(Acetyl-CoA) 3.4e-05 ± 4e-06 M, concentration(Acetyl-CoA) 1.25e-05 to 0.0003 M, concentration(Hydrogencarbonate) 0.005 M
  - forward direction; rate law Michaelis-Menten; recombinant; 37 °C; concentration(ATP) 0.004 M, kcat 10.1 ± 1.2 s^-1, Km(Hydrogencarbonate) 0.0128 ± 0.0007 M, concentration(Acetyl-CoA) 0.0004 M, concentration(unknown compound) 2e-08 to 4e-08 M, concentration(Hydrogencarbonate) 0 to 0.005 M
Mycobacterium tuberculosis: biotin carboxylase (EC 2.1.3.15 6.3.4.14), accA3 (P96890), accD4 (O53578), accD5 (P9WQH7), accE5 (P96886). Source: Functional reconstitution of the Mycobacterium tuberculosis long- chain acyl-CoA carboxylase from multiple acyl-CoA subunits (PMID 28222482).
  - forward direction; cofactor Mg2+, Biotin; rate law Michaelis-Menten; recombinant; 25 °C; Vmax 4.167e-06 ± 5.167e-07 mol s^-1 g^-1, Km(Acetyl-CoA) 0.0003 ± 2.9e-05 M, concentration(Biotin) 0.06 M, kcat/Km(Acetyl-CoA) 833 M^-1 s^-1, concentration(Acetyl-CoA) 1e-06 to 0.001 M, concentration(ATP) 0.003 M, concentration(Mg2+) 0.008 M, concentration(unknown compound) 4e-07 M
Rattus norvegicus: acetyl-CoA carboxylase (EC 6.4.1.2), Acacb (Q1HEC0). Source: Expression, purification, and characterization of human and rat acetyl coenzyme A carboxylase (ACC) isozymes (PMID 16854592).
  - forward direction; rate law Michaelis-Menten; recombinant; 37 °C; Km(ATP) 0.000147 ± 1.3e-05 M, concentration(Hydrogencarbonate) 0.005 M, concentration(ATP) 3e-05 to 0.001 M, concentration(Acetyl-CoA) 0.0004 M, kcat 11.6 ± 2.4 s^-1, concentration(unknown compound) 2e-08 to 4e-08 M
  - forward direction; rate law Michaelis-Menten; recombinant; 37 °C; kcat 11.6 ± 2.4 s^-1, concentration(Acetyl-CoA) 1.25e-05 to 0.0003 M, concentration(unknown compound) 2e-08 to 4e-08 M, concentration(Hydrogencarbonate) 0.005 M, Km(Acetyl-CoA) 3.7e-05 ± 1.2e-05 M, concentration(ATP) 0.004 M
  - forward direction; rate law Michaelis-Menten; recombinant; 37 °C; concentration(Hydrogencarbonate) 0 to 0.005 M, Km(Hydrogencarbonate) 0.0051 ± 0.0003 M, concentration(Acetyl-CoA) 0.0004 M, concentration(ATP) 0.004 M, kcat 11.6 ± 2.4 s^-1, concentration(unknown compound) 2e-08 to 4e-08 M
Zea mays: acetyl-CoA carboxylase (EC 6.4.1.2). Source: Graminicide insensitivity correlates with herbicide-binding co-operativity on acetyl-CoA carboxylase isoforms (PMID 12859251).
  - forward direction; tissue leaf; rate law Michaelis-Menten; pH 8, 30 °C; Km(Acetyl-CoA) 0.00012 ± 1e-05 M, concentration(ATP) 0.002 M, concentration(Acetyl-CoA) 0 to 0.001 M, concentration(Hydrogencarbonate) 0.02 M, Vmax 0.003617 mol s^-1 g^-1
  - forward direction; tissue leaf; rate law Michaelis-Menten; pH 8, 30 °C; concentration(Acetyl-CoA) 0 to 0.001 M, concentration(ATP) 0.002 M, Km(Acetyl-CoA) 0.00011 ± 1e-05 M, concentration(Hydrogencarbonate) 0.02 M, Vmax 0.0005817 mol s^-1 g^-1
  - forward direction; tissue leaf; rate law Michaelis-Menten; pH 8, 30 °C; concentration(Hydrogencarbonate) 0.02 M, concentration(Acetyl-CoA) 0.001 M, Vmax 0.003617 mol s^-1 g^-1, Km(ATP) 8e-05 ± 1e-05 M, concentration(ATP) 0 to 0.002 M
  - forward direction; tissue leaf; rate law Michaelis-Menten; pH 8, 30 °C; concentration(Acetyl-CoA) 0.001 M, concentration(ATP) 0 to 0.002 M, concentration(Hydrogencarbonate) 0.02 M, Km(ATP) 8e-05 M, Vmax 0.0005817 mol s^-1 g^-1
  - forward direction; tissue leaf; rate law Michaelis-Menten; pH 8, 30 °C; concentration(ATP) 0.002 M, Km(Hydrogencarbonate) 0.00109 ± 7e-05 M, Vmax 0.003617 mol s^-1 g^-1, concentration(Acetyl-CoA) 0.001 M, concentration(Hydrogencarbonate) 0 to 0.02 M
  - forward direction; tissue leaf; rate law Michaelis-Menten; pH 8, 30 °C; Km(Hydrogencarbonate) 0.00039 ± 4e-05 M, Vmax 0.0005817 mol s^-1 g^-1, concentration(Hydrogencarbonate) 0 to 0.02 M, concentration(Acetyl-CoA) 0.001 M, concentration(ATP) 0.002 M
  - forward direction; inhibited by Fluazifop; rate law Hill Cooperativity; pH 8, 30 °C; concentration(ATP) 0.002 M, Vmax 0.003617 mol s^-1 g^-1, Hill coefficient(Fluazifop) 0.86, Ki(Fluazifop) 4e-08 M, concentration(Acetyl-CoA) 0.001 M, concentration(Hydrogencarbonate) 0.02 M
  - forward direction; inhibited by Fluazifop; rate law Hill Cooperativity; pH 8, 30 °C; Hill coefficient(Fluazifop) 1.85, Ki(Fluazifop) 5.7e-05 M, concentration(Acetyl-CoA) 0.001 M, Vmax 0.0005817 mol s^-1 g^-1, concentration(Hydrogencarbonate) 0.02 M, concentration(ATP) 0.002 M
Zea mays: acetyl-CoA carboxylase (EC 6.4.1.2). Source: Characteristics of two forms of acetyl-CoA carboxylase from maize leaves (PMID 7821523).
  - forward direction; tissue leaf; rate law Random Ter Ter; pH 8, 30 °C; Km(Hydrogencarbonate) 0.0006 M, Km(ATP) 4e-05 M, Km(Acetyl-CoA) 9e-05 M
  - forward direction; tissue leaf; rate law Random Ter Ter; pH 8, 30 °C; Km(Acetyl-CoA) 9.5e-05 M, Km(ATP) 5e-05 M, Km(Hydrogencarbonate) 0.0012 M
  - forward direction; tissue leaf; inhibited by Quizalofop

Reaction: ATP + Acetyl-CoA + Hydrogencarbonate <-> ADP + Phosphate + Malonyl-CoA (SABIO-RK)